Pathway figure: A simple pathway showing the degradation of (R)-mevalonate by the bacterium Pseudomonas mevalonii
Paper: The challenge of constructing, classifying and representing metabolic pathways. Ron Caspi, et al. FEMS Microbiol Lett. ;345(2):85-93. PMC4026850, F1

Caption: A simple pathway showing the degradation of (R)-mevalonate by the bacterium Pseudomonas mevalonii. The pathway starts with the compound that is being degraded and ends with acetyl-CoA, a common intermediate of central metabolism that feeds into the citric acid cycle (TCA cycle). The other end product, acetoacetate, is linked via a pathway link to the pathway that degrades that compound further into acetyl-CoA. Compounds are shown in red, enzymes in yellow, genes in purple, EC numbers in blue, and pathway links in green.
